Organism: Oryza sativa subsp. indica (Rice)

Member: Sucrose transport protein SUT1, gene SUT1, UniProt Q9LKH3
  Location: Cell membrane; Multi-pass membrane protein
  Function: Responsible for the transport of sucrose into the cell, with the concomitant uptake of protons (symport system). May also transport other glucosides. May be required for apoplastic phloem sucrose loading in source tissues (e.g. leaves) in order to transport it to sink tissues (e.g. roots, flowers) (By similarity).
Member: Sucrose transport protein SUT2, gene SUT2, UniProt A2ZN77
  Location: Cell membrane; Multi-pass membrane protein
  Function: Responsible for the transport of sucrose into the cell, with the concomitant uptake of protons (symport system). May also transport other glucosides (By similarity).
Member: Sucrose transport protein SUT3, gene SUT3, UniProt Q944W2
  Location: Cell membrane; Multi-pass membrane protein
  Function: Responsible for the transport of sucrose into the cell, with the concomitant uptake of protons (symport system). May also transport other glucosides (By similarity).
Member: Sucrose transport protein SUT4, gene SUT4, UniProt B8AF63
  Location: Cell membrane; Multi-pass membrane protein
  Function: Responsible for the transport of sucrose into the cell, with the concomitant uptake of protons (symport system). May also transport other glucosides (By similarity).
Member: Sucrose transport protein SUT5, gene SUT5, UniProt A2X6E6
  Location: Cell membrane; Multi-pass membrane protein
  Function: Responsible for the transport of sucrose into the cell, with the concomitant uptake of protons (symport system). May also transport other glucosides (By similarity).

Pathway: sucrose metabolism (glycan biosynthesis) in Oryza sativa subsp. indica (Rice).
